Adamts4 (MGI:MGI:1339949)
Organism: Mus musculus
Type: Gene Ontology causal activity model

Annotated activities:
- Adamts4 has metalloendopeptidase activity; input Coch [direct assay: PMID 23684986]
- Adamts4 has metallopeptidase activity [direct assay: PMID 15192113]
- Adamts4 acts causally upstream of or within proteolysis (input Coch) [direct assay: PMID 23684986]
- Adamts4 acts causally upstream of or within proteolysis [direct assay: PMID 15192113]
- Adamts4 acts causally upstream of or within defense response to bacterium [genetic interaction: PMID 23684986]
- Adamts4 has protein binding; input Coch [physical interaction: PMID 23684986]